A drug

## Properties
* Formula: C31H37N5O3
* Exact mass: 527.2896
* Mol weight: 527.66

## Efficacy
* Antipsoriatic, Antirheumatic, Mitogen-activated protein kinase inhibitor

## Targets
* P38

## Pathways of the targets
* MAPK signaling pathway (hsa04010)
* VEGF signaling pathway (hsa04370)
* Osteoclast differentiation (hsa04380)

Name of this drug: Doramapimod (USAN/INN)
KEGG drug D03736

## Classification
* Target-based classification of drugs > Protein kinases > Serine/threonine kinases > CMGC group > P38

## Comment
* Treatment of rheumatoid arthritis, Crohn's disease and psoriasis

## Cross-references
* CAS: 285983-48-4
* PubChem: 17397825
* PDB-CCD: B96[PDBj]
* LigandBox: D03736
